# Dinoflagellate luciferin
KEGG compound C19704

[Properties]
  Formula: C33H40N4O6
  Exact mass: 588.2948
  Mol weight: 588.69

[Reactions]
  Dinoflagellate luciferin + Oxygen <=> Oxidized dinoflagellate luciferin + H2O + hn (R09571, EC 1.13.12.18)

[Cross-references]
  PubChem: 135626172
